Type: synthetic organic

Targets:
1. H1 receptor [HRH1] (antagonist; pKi 5.2; human; PMID 16394198)
2. H2 receptor [HRH2] (agonist, full agonist; pKi 7.2; human; PMID 16394198)
3. H3 receptor [HRH3] (agonist, partial agonist; pKi 7.2; human; PMID 11179434)
4. H4 receptor [HRH4] (agonist, partial agonist; pKi 7.6-7.9; human; PMID 11179434, 15947036)

Ligand: impromidine